Organism: Homo sapiens

Ligands in cell-cell communication lists:
- C5 (Complement C5): listed by Baccin 2019 (via LIANA), CellPhoneDB (via LIANA), CellPhoneDB v5, CellTalkDB, ConnectomeDB2025, EMBRACE (via LIANA), Guide to Pharmacology (via LIANA), HPMR (via LIANA), LIANA consensus, LRdb, NicheNet v1, NicheNet v2, OmniPath ligrecextra, Pavlicev 2017, Ramilowski 2015, Raredon 2019, connectomeDB2020, iTALK; Signaling by Complement; ligand-receptor; secreted ligand; literature supported; stimulation; Complement; PMID 11773063, 12899627
- C3 (Complement C3): listed by Baccin 2019 (via LIANA), CellPhoneDB v5, CellTalkDB, ConnectomeDB2025, EMBRACE (via LIANA), ICELLNET v2, LIANA consensus, LRdb, NicheNet v1, NicheNet v2, OmniPath ligrecextra, Ramilowski 2015, connectomeDB2020, iTALK; Signaling by Complement; ligand-receptor; secreted ligand; literature supported; predicted; PMID 11773063
- C4A (Complement C4-A): listed by Baccin 2019 (via LIANA), CellPhoneDB v5, CellTalkDB, LIANA consensus, LRdb, NicheNet v2, OmniPath ligrecextra, Ramilowski 2015, connectomeDB2020, iTALK; Signaling by Complement; ligand-receptor; secreted ligand; literature supported; PMID 11773063

Receptor: C5AR2
Protein name: C5a anaphylatoxin chemotactic receptor 2